rottlerin
Bos taurus, Comparative Toxicogenomics Database, MeSH C085746

Rottlerin results in decreased phosphorylation of protein:
- MAP2K1, MAPK14, RAF1, RB1 (PMID 15949478)

Rottlerin results in decreased activity of protein:
- PRKCD (PMID 15949478)

Interactions in context:
- rottlerin inhibits the reaction [3,3',4,5'-tetrahydroxystilbene results in increased expression of HMOX1 protein] (PMID 16243536)
